# aryl-formylamine amidohydrolase
KEGG reaction R04911

Equation
5-Hydroxy-N-formylkynurenine + H2O <=> 5-Hydroxykynurenine + Formate

Compounds
  H2O (C00001, H2O)
  Formate (C00058, CH2O2)
  5-Hydroxy-N-formylkynurenine (C05648, C11H12N2O5)
  5-Hydroxykynurenine (C05651, C10H12N2O4)

Substrate-product pairs
  5-Hydroxy-N-formylkynurenine / 5-Hydroxykynurenine (RC00263)
  Formate / 5-Hydroxy-N-formylkynurenine (RC00323)

Pathways
  Tryptophan metabolism (map00380)
  Metabolic pathways (map01100)

Enzymes
  arylformamidase (EC 3.5.1.9)

Orthologs
  arylformamidase (AFMID, K01432): human AFMID
  arylformamidase (kynB, K07130)
  kynurenine formamidase (BNA7, K14263): budding yeast BNA7
